Benzopyrenes
Danio rerio, Comparative Toxicogenomics Database, MeSH D001580

Benzopyrenes results in increased expression of protein:
- cyp1a (PMID 23684558)
